A biochemical reaction

Equation:
Urdamycin G + dTDP-D-olivose <=> Urdamycin A + dTDP

Compounds:
- dTDP (C00363, C10H16N2O11P2)
- dTDP-D-olivose (C11923, C16H26N2O14P2)
- Urdamycin A (C12413, C43H56O17)
- Urdamycin G (C12414, C37H46O14)

Substrate-product pairs:
- dTDP / dTDP-D-olivose (RC00005)
- Urdamycin A / Urdamycin G (RC00049)

Pathways:
- Biosynthesis of type II polyketide products (map01057)
- Biosynthesis of secondary metabolites (map01110)

This reaction is dTDP-D-olivose:urdamycin-G D-olivosyltransferase.
KEGG reaction R06668

Enzymes:
- (EC 2.4.1.-)

Orthologs:
- glycosyltransferase (urdGT1b, K15939)

Comment:
- glycosyltransferase, UrdGT1b
